Thiamine diphosphate biosynthesis in Brucella melitensis biotype 2 (strain ATCC 23457)

Class: Cofactor biosynthesis

Member: Thiazole synthase, gene thiG (BMEA_A0222), UniProt C0RGR3, EC 2.8.1.10
  [ThiS sulfur-carrier protein]-C-terminal-Gly-aminoethanethioate + 2-iminoacetate + 1-deoxy-D-xylulose 5-phosphate = [ThiS sulfur-carrier protein]-C-terminal Gly-Gly + 2-[(2R,5Z)-2-carboxy-4-methylthiazol-5(2H)-ylidene]ethyl phosphate + 2 H2O + H(+) [RHEA:26297]
  Location: Cytoplasm
  Function: Catalyzes the rearrangement of 1-deoxy-D-xylulose 5-phosphate (DXP) to produce the thiazole phosphate moiety of thiamine. Sulfur is provided by the thiocarboxylate moiety of the carrier protein ThiS. In vitro, sulfur can be provided by H(2)S.
  Evidence for the pathway: by sequence model
